The Potential Schematic Diagram of the Effects of CPE on the Beta Cell and Liver Tissue
Integrating Transcriptome and Experiments Reveals the Anti-diabetic Mechanism of Cyclocarya paliurus Formula. Jing Li, et al. Mol Ther Nucleic Acids. 2018 Dec 7;13:419-430. PMC6205057, Figure 8

The Potential Schematic Diagram of the Effects of CPE on the β Cell and Liver Tissue(A) The potential pathway involved in inflammation and apoptosis under CPE treatment in the pancreas of diabetic rats. CPE treatment may significantly downregulate expressions of TNF-α, IL-1β, IFN-γ, and IL-17R, which blocks NF-κB and Jak-STAT pathways and then contributes to reduce β cell apoptosis. (B) The potential mechanisms that CPE treatment improves impaired glucose and lipid metabolism. CPE treatment downregulates Srebf1 and Mlxipl, which decreases the synthesis of TG/TC. Meanwhile, CPE treatment upregulates PPARa, which enhances the lipid transport and oxidation, as well as promotes glycogen synthesis. All the above effects contribute to alleviate liver injury and decrease blood glucose. Red arrow, upregulate; blue arrow, downregulate.

Candidate Homo sapiens genes, from OCR of the figure and alias matching: IL1B, PPARA, MLXIPL, SREBF1, TG
